EC 1.6.2.2: cytochrome-b5 reductase (BRENDA) (part 3 of 6)

Protein in Rattus norvegicus: studied in [Borgese 1990, Borgese 1986, Borgese 1982, Takesue 1970, Strittmatter 1963, Oshino 1971, Yang 1994, Saido 1994, Miura 1995, Kim 1995, Barber 1996, Yang 1996, Davis 2002, Bewley 2003, Tonegawa 2005, Yantsevich 2008, Marques-da-Silva 2010, Siddique 2009, Stiborova 2016, Rahaman 2017, Nikiforova 2014, Kollipara 2016, Samhan-Arias 2018]; antibodies against the liver enzyme activate NADH 5-alpha reductase [Golf 1985]; enzyme is expressed through the use of at least 4 different promotors [Mota Vieira 1994]; Cyb5r3 (P20070) [Bewley 2001, Davis 2004, Marohnic 2003, Roma 2005, Marohnic 2005, Percy 2008a, Asada 2008, Samhan-Arias 2009]; Cyb5r4 (Q68EJ0) (cytochrome b5/cytochrome b5 reductase fusion protein, exists also as a variant where the whole exon 12 is deleted) [Curry 2004]; recombinant enzyme [Colombo 2005]
Reaction and mechanism in Rattus norvegicus: NADH + 2 ferricytochrome b5 = NAD+ + H+ + 2 ferrocytochrome b5 (hypothetical mechanism) [Strittmatter 1963]; NADH + 2 ferricytochrome b5 = NAD+ + H+ + 2 ferrocytochrome b5 (Y93 forms contact with the FAD, but neither P92 nor Y93 preceeding the conserved motif RxYTSxxSN coordinating flavin binding are critical for flavin incorporation) [Marohnic 2005]
Natural substrates and products in Rattus norvegicus: 5alpha-dihydrotestosterone + acceptor <=> ? [Golf 1985]; 2 ferricytochrome b5 + NADH -> 2 ferrocytochrome b5 + NAD+ + H+ (involved in desaturation of fatty acids) [Oshino 1971]; 2 ferricytochrome b5 + NADH -> 2 ferrocytochrome b5 + NAD+ + H+ (involved in the synthesis of fatty acids and cholesterol, and in the oxidation of xenobiotics, enzyme defects causes methemoglobinemia type I or type II) [Davis 2004]; 2 ferricytochrome b5 + NADH -> 2 ferrocytochrome b5 + NAD+ + H+ (involved in the synthesis of fatty acids and cholesterol, and in the oxidation of xenobiotics) [Marohnic 2003]; 2 ferricytochrome b5 + NADH -> 2 ferrocytochrome b5 + NAD+ + H+ (involved in the synthesis of fatty acids and cholesterol, and in the oxidation of xenobiotics, mutations can cause methemoglobinemia type I or II) [Bewley 2003]; 2 ferricytochrome b5 + NADH -> 2 ferrocytochrome b5 + NAD+ + H+ (involved in the synthesis of fatty acids and cholesterol, and in the oxidation of xenobiotics, removal of reactive oxygen species) [Curry 2004]; 2 ferricytochrome b5 + NADH -> 2 ferrocytochrome b5 + NAD+ + H+ [Percy 2008a, Marques-da-Silva 2010]; NADH + methemoglobin -> NAD+ + hemoglobin [Siddique 2009]; NADH + ferricytochrome b5 -> NAD+ + H+ + ferrocytochrome b5 [Stiborova 2016, Nikiforova 2014, Kollipara 2016]; NADH + ferricytochrome b5 + oxidized soluble guanylate cyclase -> NAD+ + H+ + ferrocytochrome b5 + reduced soluble guanylate cyclase [Rahaman 2017]
Substrates and products in Rattus norvegicus: 2 ferricytochrome b5 + NADH -> 2 ferrocytochrome b5 + NAD+ + H+ [Golf 1985, Davis 2004, Marohnic 2003, Bewley 2003, Curry 2004, Roma 2005, Marohnic 2005, Siddique 2009]; NADH + testosterone <=> ? [Golf 1985]; 2 ferricytochrome b5 + NADH -> 2 ferrocytochrome b5 + NAD+ + H+ (specific for NADH as electron donor, artificial acceptors: ferricyanide, 2,6-dichlorphenolindophenol) [Takesue 1970]; Fe3+-ammonium sulfate + NADH -> Fe2+-ammonium sulfate + NAD+ (strongly elevated by the addition of cytochrome b5) [Yang 1994]; Fe3+-ATP + NADH -> Fe2+-ATP + NAD+ (ferric-EDTA is not reduced) [Yang 1994]; Fe3+-histidine + NADH -> Fe2+-histidine + NAD+ (strongly elevated by the addition of cytochrome b5) [Yang 1994]; 2 ferricytochrome c + NADH -> 2 ferrocytochrome c + NAD+ + H+ (in the presence of outer membrane cytochrome b) [Saido 1994]; aquacobalamin + NADH -> reduced aquacobalamin + NAD+ (in the presence of outer membrane cytochrome b, no activity with cyanocobalamin) [Saido 1994]; Fe3+-nitrilotriacetate + NADH -> Fe2+-nitrilotriacetate + NAD+ (in the presence of cytochrome b5, iron chelate reduction in descending order: Fe3+-nitrolotriacetate, Fe3+-ADP, Fe3+-diphosphate, Fe3+-citrate) [Miura 1995]; 2 ferricytochrome b5 + NADH -> 2 ferrocytochrome b5 + NAD+ + H+ (recombinant enzyme, very low activity with NADPH) [Barber 1996]; NADH + ferricytochrome b5 <=> NAD+ + H+ + ferrocytochrome b5 [Barber 1996, Bewley 2001, Davis 2002, Davis 2004]; Fe3+-ATP + NADH -> Fe2+-ATP + NAD+ (reconstituted system containing NADH, cytochrome b5 reductase, cytochrome b5 and microsomal lipids catalyzes lipid peroxidation in the presence of ferric-ATP, ferric-histidine and ferric-ammonium sulfate) [Yang 1996]; 2 ferricyanide + NADPH -> 2 ferrocyanide + NADP+ + H+ [Davis 2002, Marohnic 2003, Roma 2005]; 2 ferricytochrome c + NADH -> 2 ferrocytochrome c + NAD+ + H+ (cytochrome b5/cytochrome b5 reductase FAD-domain-fusion protein, NADPH is preferred) [Davis 2002]; NADH + ferricytochrome c <=> NAD+ + H+ + ferrocytochrome c [Davis 2002]; 2 ferricyanide + NADH -> 2 ferrocyanide + NAD+ + H+ [Davis 2004, Roma 2005, Marohnic 2005]; NADH + ferricytochrome b5 <=> NAD+ + H+ + 2 ferrocytochrome b5 [Davis 2004]; NADH + ferricytochrome c -> NAD+ + H+ + ferrocytochrome c [Nikiforova 2014]; 2 ferricytochrome c + NADH + H+ -> 2 ferrocytochrome c + NAD+ [Samhan-Arias 2018]; NADH + H+ + 2 O2 -> ? [Samhan-Arias 2018]
Cofactors in Rattus norvegicus: NADH [Borgese 1990, Borgese 1986, Golf 1985, Borgese 1982, Takesue 1970, Strittmatter 1963, Oshino 1971, Davis 2004, Bewley 2003, Curry 2004, Roma 2005, Marohnic 2005, Marques-da-Silva 2010, Siddique 2009]; NADPH (1/300 of NADH linked activity) [Takesue 1970]; FAD (non-covalentely bound prosthetic group) [Davis 2004]; FAD [Marohnic 2003, Curry 2004, Yantsevich 2008, Marques-da-Silva 2010, Siddique 2009, Kollipara 2016]; NADH (native enzyme shows 3700fold preference for NADH over NADPH) [Marohnic 2003]; NADPH (preferred cofactor for some engineered enzymes) [Marohnic 2003]; FAD (tightly bound prosthetic group) [Bewley 2003]; NADPH [Roma 2005]; FAD (calculated results suggest that the electron and/or hydride ion transfer reaction from NADH to FAD can be accelerated in the presence of heme(Fe3+)) [Asada 2008]; heme [Rahaman 2017]; NAD+ [Kollipara 2016]
Inhibitors (-) in Rattus norvegicus: 5'-(p-fluorosulfonylbenzoyl)-adenosine [Golf 1985]; Amytal [Golf 1985]; dicoumarol [Golf 1985]; Mepacrin [Golf 1985]; NADP+ [Golf 1985]; Pentachlorophenol [Golf 1985]; Thenoyltrifluoroacetone [Golf 1985]; NAD+ (competitive, stronger inhibition of mutant enzymes compared to wild type enzyme) [Davis 2004]; ZINC39395747 [Rahaman 2017]; 6-Propyl-2-thiouracil (about 20% residual activity at 0.009 mM) [Nikiforova 2014]; ebselen (almost complete inhibition at 0.02 mM) [Nikiforova 2014]; Mersalyl (complete inhibition at 1.0 mM) [Nikiforova 2014]; p-chloromercuribenzoate (complete inhibition at 0.4 mM) [Nikiforova 2014]; quercetin (about 20% residual activity at 0.02 mM) [Nikiforova 2014]
KM in Rattus norvegicus: 0.025-0.089 mM for testosterone (depending on phosphate concentration) [Golf 1985]; 0.0144 mM for NADH [Saido 1994]; 0.0419 mM for aquacobalamin [Saido 1994]; 0.006 mM for NADH (recombinant enzyme) [Barber 1996]; 0.007 mM for ferricyanide (recombinant enzyme) [Barber 1996]; 0.011 mM for ferricytochrome b5 (recombinant enzyme) [Barber 1996]; 0.003 mM for cytochrome b5 (K110Q mutant enzyme) [Bewley 2001]; 0.004 mM for cytochrome b5 (K110E mutant enzyme) [Bewley 2001]; 0.005 mM for ferricyanide (K110R mutant enzyme) [Bewley 2001]; 0.006 mM for ferricyanide (recombinant wild-type enzyme) [Bewley 2001]; 0.009 mM for cytochrome b5 (K110R mutant enzyme) [Bewley 2001]; 0.009 mM for cytochrome b5 (K110A mutant enzyme) [Bewley 2001]; 0.01 mM for cytochrome b5 (recombinant wild-type enzyme) [Bewley 2001]; 0.012 mM for cytochrome b5 (K110H mutant enzyme) [Bewley 2001]; 0.05 mM for ferricyanide (K110H mutant enzyme) [Bewley 2001]; 0.37 mM for ferricyanide (K110E mutant enzyme) [Bewley 2001]; 0.38 mM for ferricyanide (K110A mutant enzyme) [Bewley 2001]; 0.76 mM for ferricyanide (K110Q mutant enzyme) [Bewley 2001]; 0.001 mM for NADPH (cytochrome b5/cytochrome b5 reductase FAD-domain fusion protein) [Davis 2002]; 0.007 mM for ferricytochrome c (cytochrome b5/cytochrome b5 reductase FAD-domain fusion protein) [Davis 2002]; 0.008 mM for ferricyanide (cytochrome b5/cytochrome b5 reductase FAD-domain fusion protein) [Davis 2002]; 0.008 mM for ferricyanide (L148P mutant enzyme, pH 7.0, 25°C) [Davis 2004]; 0.008 mM for ferricyanide (P144L mutant enzyme, pH 7.0, 25°C) [Davis 2004]; 0.008 mM for ferricyanide (P144L/L148P mutant enzyme, pH 7.0, 25°C) [Davis 2004]; 0.008 mM for ferricyanide (wild type enzyme, pH 7.0, 25°C) [Davis 2004]; 0.01 mM for ferricytochome b5 (L148P mutant enzyme, pH 7.0, 25°C) [Davis 2004]; 0.012 mM for ferricytochome b5 (P144L mutant enzyme, pH 7.0, 25°C) [Davis 2004]; 0.013 mM for ferricytochome b5 (P144L/L148P mutant enzyme, pH 7.0, 25°C) [Davis 2004]; 0.013 mM for ferricytochome b5 (wild type enzyme, pH 7.0, 25°C) [Davis 2004]; 0.003 mM for NADH (F251Y mutant enzyme, pH 7.0, 25°C) [Marohnic 2003]; 0.005 mM for NADH (D239S/F251Y mutant enzyme, pH 7.0, 25°C) [Marohnic 2003]; 0.006 mM for NADH (D239E mutant enzyme, pH 7.0, 25°C) [Marohnic 2003]; 0.006 mM for NADH (wild type enzyme, pH 7.0, 25°C) [Marohnic 2003]; 0.009 mM for NADPH (D239T mutant enzyme, pH 7.0, 25°C) [Marohnic 2003]; 0.012 mM for NADH (F251R mutant enzyme, pH 7.0, 25°C) [Marohnic 2003]
KM in Rattus norvegicus: 0.017 mM for NADH (D239S mutant enzyme, pH 7.0, 25°C) [Marohnic 2003]; 0.022 mM for NADPH (D239S/F251R mutant enzyme, pH 7.0, 25°C) [Marohnic 2003]; 0.025 mM for NADPH (D239S/F251Y mutant enzyme, pH 7.0, 25°C) [Marohnic 2003]; 0.044 mM for NADPH (D239T/F251R mutant enzyme, pH 7.0, 25°C) [Marohnic 2003]; 0.094 mM for NADPH (D239E mutant enzyme, pH 7.0, 25°C) [Marohnic 2003]; 0.119 mM for NADH (D239T mutant enzyme, pH 7.0, 25°C) [Marohnic 2003]; 0.138 mM for NADPH (F251R mutant enzyme, pH 7.0, 25°C) [Marohnic 2003]; 0.224 mM for NADH (D239S/F251R mutant enzyme, pH 7.0, 25°C) [Marohnic 2003]; 0.268 mM for NADPH (D239S mutant enzyme, pH 7.0, 25°C) [Marohnic 2003]; 0.512 mM for NADH (D239T/F251R mutant enzyme, pH 7.0, 25°C) [Marohnic 2003]; 0.617 mM for NADPH (F251Y mutant enzyme, pH 7.0, 25°C) [Marohnic 2003]; 0.924 mM for NADPH (wild type enzyme, pH 7.0, 25°C) [Marohnic 2003]; 0.003 mM for NADH (pH 7.0, wild type enzyme with cytochrome b5 as substrate) [Bewley 2003]; 0.006 mM for NADH (pH 7.0, wild type enzyme with ferricyanide as substrate) [Bewley 2003]; 0.007 mM for ferricyanide (pH 7.0, wild type enzyme) [Bewley 2003]; 0.008 mM for ferricyanide (pH 7.0, S127P mutant enzyme) [Bewley 2003]; 0.013 mM for ferricytochrome b5 (pH 7.0, wild type enzyme) [Bewley 2003]; 0.014 mM for ferricytochrome b5 (pH 7.0, S127P mutant enzyme) [Bewley 2003]; 0.025 mM for NADH (pH 7.0, S127P mutant enzyme with cytochrome b5 as substrate) [Bewley 2003]; 0.055 mM for NADH (pH 7.0, S127P mutant enzyme with ferricyanide as substrate) [Bewley 2003]; 0.001 mM for ferrocytochrome b5 (mutant G179P, pH 7.0) [Roma 2005]; 0.006 mM for NADH (wild-type, pH 7.0) [Roma 2005]; 0.007 mM for ferricyanide (mutant G179P, pH 7.0) [Roma 2005]; 0.007 mM for ferricyanide (mutant G179V, pH 7.0) [Roma 2005]; 0.008 mM for ferricyanide (wild-type, pH 7.0) [Roma 2005]; 0.008 mM for ferricyanide (mutant G179A, pH 7.0) [Roma 2005]; 0.008 mM for ferrocytochrome b5 (mutant G179A, pH 7.0) [Roma 2005]; 0.008 mM for ferricyanide (mutant G179T, pH 7.0) [Roma 2005]; 0.013 mM for ferrocytochrome b5 (wild-type, pH 7.0) [Roma 2005]; 0.025 mM for NADH (mutant G179A, pH 7.0) [Roma 2005]; 0.043 mM for ferrocytochrome b5 (mutant G179T, pH 7.0) [Roma 2005]; 0.107 mM for ferrocytochrome b5 (mutant G179V, pH 7.0) [Roma 2005]; 0.375 mM for NADPH (mutant G179V, pH 7.0) [Roma 2005]; 0.507 mM for NADPH (mutant G179T, pH 7.0) [Roma 2005]; 0.595 mM for NADH (mutant G179P, pH 7.0) [Roma 2005]; 0.662 mM for NADH (mutant G179T, pH 7.0) [Roma 2005]
KM in Rattus norvegicus: 0.924 mM for NADPH (wild-type, pH 7.0) [Roma 2005]; 1.077 mM for NADH (mutant G179V, pH 7.0) [Roma 2005]; 1.36 mM for NADPH (mutant G179A, pH 7.0) [Roma 2005]; 2.317 mM for NADPH (mutant G179P, pH 7.0) [Roma 2005]; 0.0038 mM for NADH (mutant Y93S, pH 7.0, 25°C) [Marohnic 2005]; 0.0048 mM for NADH (mutant P92A, pH 7.0, 25°C) [Marohnic 2005]; 0.0049 mM for NADH (mutant Y93D, pH 7.0, 25°C) [Marohnic 2005]; 0.0058 mM for ferricyanide (mutant Y93S, pH 7.0, 25°C) [Marohnic 2005]; 0.006 mM for NADH (wild-type, pH 7.0, 25°C) [Marohnic 2005]; 0.0065 mM for NADH (mutant P92G, pH 7.0, 25°C) [Marohnic 2005]; 0.0066 mM for ferricyanide (mutant Y93F, pH 7.0, 25°C) [Marohnic 2005]; 0.0067 mM for NADH (mutant Y93F, pH 7.0, 25°C) [Marohnic 2005]; 0.0068 mM for ferricyanide (mutant Y93W, pH 7.0, 25°C) [Marohnic 2005]; 0.0071 mM for ferricyanide (wild-type, pH 7.0, 25°C) [Marohnic 2005]; 0.0073 mM for NADH (mutant Y93A, pH 7.0, 25°C) [Marohnic 2005]; 0.0074 mM for ferricyanide (mutant P92A, pH 7.0, 25°C) [Marohnic 2005]; 0.0077 mM for NADH (mutant P92S, pH 7.0, 25°C) [Marohnic 2005]; 0.0078 mM for ferricyanide (mutant P92S, pH 7.0, 25°C) [Marohnic 2005]; 0.008 mM for ferricyanide (mutant P92G, pH 7.0, 25°C) [Marohnic 2005]; 0.0083 mM for ferricyanide (mutant Y93D, pH 7.0, 25°C) [Marohnic 2005]; 0.0083 mM for ferricyanide (mutant Y93H, pH 7.0, 25°C) [Marohnic 2005]; 0.0086 mM for ferricyanide (mutant Y93A, pH 7.0, 25°C) [Marohnic 2005]; 0.0088 mM for NADH (mutant Y93H, pH 7.0, 25°C) [Marohnic 2005]; 0.01 mM for ferricytochrome b5 (mutant Y93D, pH 7.0, 25°C) [Marohnic 2005]; 0.01 mM for ferricytochrome b5 (mutant Y93H, pH 7.0, 25°C) [Marohnic 2005]; 0.011 mM for ferricytochrome b5 (mutant Y93F, pH 7.0, 25°C) [Marohnic 2005]; 0.011 mM for ferricytochrome b5 (mutant Y93W, pH 7.0, 25°C) [Marohnic 2005]; 0.012 mM for ferricytochrome b5 (mutant P92G, pH 7.0, 25°C) [Marohnic 2005]; 0.012 mM for ferricytochrome b5 (mutant P92S, pH 7.0, 25°C) [Marohnic 2005]; 0.012 mM for ferricytochrome b5 (mutant Y93S, pH 7.0, 25°C) [Marohnic 2005]; 0.013 mM for ferricytochrome b5 (wild-type, pH 7.0, 25°C) [Marohnic 2005]; 0.014 mM for ferricytochrome b5 (mutant Y93A, pH 7.0, 25°C) [Marohnic 2005]; 0.015 mM for ferricytochrome b5 (mutant P92A, pH 7.0, 25°C) [Marohnic 2005]; 0.054 mM for NADH (mutant Y93W, pH 7.0, 25°C) [Marohnic 2005]; detailed analysis of biphasic rate of reduction of cytochrome b5 in membranes. The initial rapid phase is completed within 10 msec and over 90% of cytochrome b5 are reduced in 40 msec. Evaluation of data in terms of two-dimensional random walk model [Tonegawa 2005]
kcat in Rattus norvegicus: 1 s-1 for ferricytochrome b5 (K110E mutant enzyme) [Bewley 2001]; 4 s-1 for ferricytochrome b5 (K110Q mutant enzyme) [Bewley 2001]; 40 s-1 for ferricyanide (K110Q mutant enzyme) [Bewley 2001]; 90 s-1 for ferricytochrome b5 (K110A mutant enzyme) [Bewley 2001]; 110 s-1 for ferricytochrome b5 (K110H mutant enzyme) [Bewley 2001]; 120 s-1 for ferricyanide (K110E mutant enzyme) [Bewley 2001]; 200 s-1 for ferricytochrome b5 (K110R mutant enzyme) [Bewley 2001]; 270 s-1 for ferricytochrome b5 (recombinant wild-type enzyme) [Bewley 2001]; 270 s-1 for ferricyanide (K110A mutant enzyme) [Bewley 2001]; 340 s-1 for ferricyanide (K110H mutant enzyme) [Bewley 2001]; 470 s-1 for ferricyanide (K110R mutant enzyme) [Bewley 2001]; 800 s-1 for ferricyanide (recombinant wild-type enzyme) [Bewley 2001]; 8.3 s-1 for ferricytochrome b5 (cytochrome b5/cytochrome b5 reductase FAD-domain fusion protein) [Davis 2002]; 21.7 s-1 for ferricyanide (cytochrome b5/cytochrome b5 reductase FAD-domain fusion protein) [Davis 2002]; 33 s-1 for ferricytochome b5 (P144L/L148P mutant enzyme, pH 7.0, 25°C) [Davis 2004]; 100 s-1 for ferricyanide (P144L/L148P mutant enzyme, pH 7.0, 25°C) [Davis 2004]; 117 s-1 for ferricytochome b5 (P144L mutant enzyme, pH 7.0, 25°C) [Davis 2004]; 130 s-1 for ferricytochome b5 (L148P mutant enzyme, pH 7.0, 25°C) [Davis 2004]; 283 s-1 for ferricyanide (P144L mutant enzyme, pH 7.0, 25°C) [Davis 2004]; 300 s-1 for ferricyanide (L148P mutant enzyme, pH 7.0, 25°C) [Davis 2004]; 417 s-1 for ferricytochome b5 (wild type enzyme, pH 7.0, 25°C) [Davis 2004]; 800 s-1 for ferricyanide (wild type enzyme, pH 7.0, 25°C) [Davis 2004]; 5.2 s-1 for NADPH (D239E mutant enzyme, pH 7.0, 25°C) [Marohnic 2003]; 33 s-1 for NADPH (wild type enzyme, pH 7.0, 25°C) [Marohnic 2003]; 50 s-1 for NADPH (F251R mutant enzyme, pH 7.0, 25°C) [Marohnic 2003]; 50 s-1 for NADPH (F251Y mutant enzyme, pH 7.0, 25°C) [Marohnic 2003]; 200 s-1 for NADPH (D239S/F251R mutant enzyme, pH 7.0, 25°C) [Marohnic 2003]; 217 s-1 for NADPH (D239S mutant enzyme, pH 7.0, 25°C) [Marohnic 2003]; 250 s-1 for NADH (D239S/F251R mutant enzyme, pH 7.0, 25°C) [Marohnic 2003]; 267 s-1 for NADPH (D239T mutant enzyme, pH 7.0, 25°C) [Marohnic 2003]; 333 s-1 for NADH (D239T mutant enzyme, pH 7.0, 25°C) [Marohnic 2003]; 367 s-1 for NADH (F251Y mutant enzyme, pH 7.0, 25°C) [Marohnic 2003]; 417 s-1 for NADPH (D239S/F251Y mutant enzyme, pH 7.0, 25°C) [Marohnic 2003]; 433 s-1 for NADH (D239S mutant enzyme, pH 7.0, 25°C) [Marohnic 2003]
kcat in Rattus norvegicus: 467 s-1 for NADH (D239S/F251Y mutant enzyme, pH 7.0, 25°C) [Marohnic 2003]; 500 s-1 for NADH (F251R mutant enzyme, pH 7.0, 25°C) [Marohnic 2003]; 517 s-1 for NADH (D239E mutant enzyme, pH 7.0, 25°C) [Marohnic 2003]; 550 s-1 for NADPH (D239T/F251R mutant enzyme, pH 7.0, 25°C) [Marohnic 2003]; 717 s-1 for NADH (D239T/F251R mutant enzyme, pH 7.0, 25°C) [Marohnic 2003]; 800 s-1 for NADH (wild type enzyme, pH 7.0, 25°C) [Marohnic 2003]; 106 s-1 for ferricytochrome b5 (pH 7.0, S127P mutant enzyme) [Bewley 2003]; 300 s-1 for ferricyanide (pH 7.0, S127P mutant enzyme) [Bewley 2003]; 367 s-1 for ferricytochrome b5 (pH 7.0, wild type enzyme) [Bewley 2003]; 800 s-1 for ferricyanide (pH 7.0, wild type enzyme) [Bewley 2003]; 8 s-1 for NADPH (mutant G179V, pH 7.0) [Roma 2005]; 10 s-1 for ferrocytochrome b5 (mutant G179P, pH 7.0) [Roma 2005]; 12 s-1 for NADPH (mutant G179T, pH 7.0) [Roma 2005]; 12 s-1 for ferricyanide (mutant G179V, pH 7.0) [Roma 2005]; 17 s-1 for NADPH (mutant G179P, pH 7.0) [Roma 2005]; 17 s-1 for ferrocytochrome b5 (mutant G179V, pH 7.0) [Roma 2005]; 18 s-1 for ferrocytochrome b5 (mutant G179T, pH 7.0) [Roma 2005]; 33 s-1 for NADPH (wild-type, pH 7.0) [Roma 2005]; 33 s-1 for ferricyanide (mutant G179T, pH 7.0) [Roma 2005]; 42 s-1 for ferricyanide (mutant G179P, pH 7.0) [Roma 2005]; 48 s-1 for NADPH (mutant G179A, pH 7.0) [Roma 2005]; 245 s-1 for ferrocytochrome b5 (mutant G179A, pH 7.0) [Roma 2005]; 400 s-1 for ferrocytochrome b5 (wild-type, pH 7.0) [Roma 2005]; 559 s-1 for ferricyanide (mutant G179A, pH 7.0) [Roma 2005]; 800 s-1 for ferricyanide (wild-type, pH 7.0) [Roma 2005]; 14 s-1 for ferricytochrome b5 (mutant Y93D, pH 7.0, 25°C) [Marohnic 2005]; 19 s-1 for ferricytochrome b5 (mutant Y93W, pH 7.0, 25°C) [Marohnic 2005]; 27 s-1 for ferricytochrome b5 (mutant Y93H, pH 7.0, 25°C) [Marohnic 2005]; 32 s-1 for ferricytochrome b5 (mutant Y93S, pH 7.0, 25°C) [Marohnic 2005]; 57 s-1 for ferricytochrome b5 (mutant Y93A, pH 7.0, 25°C) [Marohnic 2005]; 83 s-1 for ferricyanide (mutant Y93D, pH 7.0, 25°C) [Marohnic 2005]; 83 s-1 for ferricyanide (mutant Y93H, pH 7.0, 25°C) [Marohnic 2005]; 83 s-1 for ferricyanide (mutant Y93W, pH 7.0, 25°C) [Marohnic 2005]; 133 s-1 for ferricyanide (mutant Y93S, pH 7.0, 25°C) [Marohnic 2005]; 200 s-1 for ferricyanide (mutant Y93A, pH 7.0, 25°C) [Marohnic 2005]; 295 s-1 for ferricytochrome b5 (mutant Y93F, pH 7.0, 25°C) [Marohnic 2005]; 315 s-1 for ferricytochrome b5 (mutant P92S, pH 7.0, 25°C) [Marohnic 2005]
kcat in Rattus norvegicus: 320 s-1 for ferricytochrome b5 (mutant P92A, pH 7.0, 25°C) [Marohnic 2005]; 335 s-1 for ferricytochrome b5 (mutant P92G, pH 7.0, 25°C) [Marohnic 2005]; 400 s-1 for ferricytochrome b5 (wild-type, pH 7.0, 25°C) [Marohnic 2005]; 467 s-1 for ferricyanide (mutant P92G, pH 7.0, 25°C) [Marohnic 2005]; 483 s-1 for ferricyanide (mutant Y93F, pH 7.0, 25°C) [Marohnic 2005]; 517 s-1 for ferricyanide (mutant P92A, pH 7.0, 25°C) [Marohnic 2005]; 800 s-1 for ferricyanide (wild-type, pH 7.0, 25°C) [Marohnic 2005]; 880 s-1 for ferricyanide (mutant P92S, pH 7.0, 25°C) [Marohnic 2005]
Specific activity in Rattus norvegicus: 2480 µmol/min/mg (reduction of ferricyanide) [Takesue 1970]; 1679 µmol/min/mg [Yang 1994]; 0.109 µmol/min/mg (reduction of aquacobalamin) [Saido 1994]; 1470 µmol/min/mg (enzyme from liver plasma membrane) [Kim 1995]; 1400 µmol/min/mg (recombinant enzyme) [Barber 1996]
Function in Rattus norvegicus: physiological function (cytochrome b5 reductase is responsible for the reduction of methemoglobin back to hemoglobin) [Siddique 2009]; metabolism (the NADH/cytochrome b5/enzyme system can act as the sole electron donor both for the first and second reduction of cytochrome P450 1A1 during the oxidation of benzo[a]pyrene in vitro) [Stiborova 2016]; physiological function (cytochrome b5 reductase 3 expression and activity is critical for nitric oxide-stimulated cGMP production and vasodilation) [Rahaman 2017]; physiological function (Cb5R can use O2 as an electron acceptor using NADH as substrate. Cb5R uses one NADH molecule to reduce two O2 molecules, leading to production of superoxide anion radicals) [Samhan-Arias 2018]
Expression in Rattus norvegicus: up-regulated (a significant increase in the activity of cytochrome b5 reductase is observed after trichloroaceticacid treatment at 0.2% (w/v) (about 12 mM) concentration in drinking water ad libitum for 60 days as compared to control groups) [Siddique 2009]
Localisation in Rattus norvegicus: membrane (membrane of endoplasmic reticulum, outer mitochondrial membrane, tightly bound to cytoplasmic face of membrane) [Borgese 1990]; endoplasmic reticulum [Borgese 1986, Golf 1985, Takesue 1970, Strittmatter 1963, Miura 1995, Yang 1996]; membrane (subcellular distribution, high concentration in outer mitochondrial membrane) [Borgese 1986]; cytosol (2 forms in erythrocytes: a soluble and a membrane-bound enzyme which represents the majority) [Borgese 1982]; mitochondrion (outer membrane enzyme complex) [Saido 1994]; membrane (plasma membrane) [Kim 1995]; membrane (full length form contains a 3 kDa membrane anchoring domain) [Davis 2004, Bewley 2003]; soluble (truncated form lacking the membrane anchoring domain, present in erythrocytes) [Davis 2004]; microsome [Bewley 2003, Tonegawa 2005]; soluble (truncated form lacking the membrane anchoring domain) [Bewley 2003]; cytosol [Curry 2004]; endoplasmic reticulum (protein lacking N-myristoylation) [Colombo 2005]; mitochondrion (N-myristoylation is required for correct targeting) [Colombo 2005]; plasma membrane [Samhan-Arias 2009, Marques-da-Silva 2010]; synaptosome [Samhan-Arias 2009]; mitochondrion [Nikiforova 2014]; vesicle (neuronal synaptic plasma membrane vesicles) [Samhan-Arias 2018]
Source tissue in Rattus norvegicus: liver [Borgese 1990, Borgese 1986, Golf 1985, Takesue 1970, Strittmatter 1963, Saido 1994, Miura 1995, Kim 1995, Barber 1996, Yang 1996, Tonegawa 2005, Kollipara 2016]; erythrocyte (soluble form) [Borgese 1982]; brain (transcripts of L, X and Y mRNAs are detected) [Mota Vieira 1994]; erythrocyte (transcript of R mRNA is detected) [Mota Vieira 1994]; kidney (transcripts of L, X and Y mRNAs are detected) [Mota Vieira 1994]; liver (transcripts of L, X and Y mRNAs are detected) [Mota Vieira 1994]; lung (transcripts of L, X and Y mRNAs are detected) [Mota Vieira 1994]; reticulocyte (transcripts of L, X, R and Y mRNAs are detected) [Mota Vieira 1994]; brain [Curry 2004, Samhan-Arias 2018]; germ cell [Curry 2004]; exon 12 deletion variant is not found in kidney, lung, liver, and heart [Curry 2004]; skeletal muscle [Curry 2004]; testis [Curry 2004]; cerebellar granule cell [Samhan-Arias 2009]; cerebellar granule neuron [Marques-da-Silva 2010]; erythrocyte [Siddique 2009]; vascular smooth muscle cell [Rahaman 2017]; neuron (neuronal synaptic plasma membrane vesicles) [Samhan-Arias 2018]
Post-translational modification in Rattus norvegicus: lipoprotein [Borgese 1990]; lipoprotein (N-myristoylation is required for correct targeting to mitochondria. Part of the protein is targeted to the endoplasmic reticulum without myristoylation, which interferes with interaction of the nascent chain with signal recognition particle, while a portion is myristoylated and targeted to mitochondria) [Colombo 2005]
Variants in Rattus norvegicus: K110A (strongly reduced kcat for ferricyanide and cytochrome b5) [Bewley 2001]; K110E (strongly reduced kcat for ferricyanide and cytochrome b5) [Bewley 2001]; K110H (strongly reduced kcat for ferricyanide and cytochrome b5) [Bewley 2001]; K110Q (very low kcat for ferricyanide and cytochrome b5) [Bewley 2001]; K110R (reduced kcat for ferricyanid and cytochrome b5) [Bewley 2001]; L148P (31% of wild type activity, reduced temperature stability and resistance against limited proteolysis with trypsin, increased affinity for NAD+) [Davis 2004]; P144L (28% of wild type activity, reduced temperature stability and resistance against limited proteolysis with trypsin, increased affinity for NAD+) [Davis 2004]; P144L/L148P (8% of wild type activity, reduced temperature stability and resistance against limited proteolysis with trypsin, increased affinity for NAD+) [Davis 2004]; R159 (deletion mutant, could not be successfully expressed) [Davis 2004]; D239E (decreased activity with NADH and NADPH) [Marohnic 2003]; D239S (significantly increased activity with NADPH) [Marohnic 2003]; D239S/F251R (specific for NADPH) [Marohnic 2003]; D239S/F251Y (bispecific for NADH and NADPH) [Marohnic 2003]; D239T (specific for NADPH, 11fold preference for NADPH over NADH) [Marohnic 2003]; D239T/F251R (specific for NADPH) [Marohnic 2003]; F251R (minor effects on activity) [Marohnic 2003]; F251Y (minor effects on activity) [Marohnic 2003]; S127P (caused methemoglobinemia type II, FAD is displaced from its binding site by NADH, Km for NADH is strongly increased) [Bewley 2003]; G179A (mutant preceeding the 180GxGxxP185 motif bindin the adenosine moiety of NAD(P)H. Incorporation of FAD and adsortion and CD spectra similar to wild-type. Decrease in NADH:ferricyanide activity and affinity for NADH) [Roma 2005]; G179P (mutant preceeding the 180GxGxxP185 motif bindin the adenosine moiety of NAD(P)H. Incorporation of FAD and adsortion and CD spectra similar to wild-type. Decrease in NADH:ferricyanide activity and affinity for NADH) [Roma 2005]; G179T (mutant preceeding the 180GxGxxP185 motif bindin the adenosine moiety of NAD(P)H. Incorporation of FAD and adsortion and CD spectra similar to wild-type. Decrease in NADH:ferricyanide activity and affinity for NADH) [Roma 2005]; G179V (mutant preceeding the 180GxGxxP185 motif bindin the adenosine moiety of NAD(P)H. Incorporation of FAD and adsortion and CD spectra similar to wild-type. Decrease in NADH:ferricyanide activity and affinity for NADH) [Roma 2005]
Variants in Rattus norvegicus: P92A (mutation preceeding the conserved motif RxYTSxxSN, FAD is bound in 1:1 cofactor:protein stoichiometry) [Marohnic 2005]; P92G (mutation preceeding the conserved motif RxYTSxxSN, FAD is bound in 1:1 cofactor:protein stoichiometry) [Marohnic 2005]; P92S (mutation preceeding the conserved motif RxYTSxxSN, FAD is bound in 1:1 cofactor:protein stoichiometry) [Marohnic 2005]; Y93A (mutation preceeding the conserved motif RxYTSxxSN, FAD is bound in 1:1 cofactor:protein stoichiometry) [Marohnic 2005]; Y93D (mutation preceeding the conserved motif RxYTSxxSN, FAD is bound in 1:1 cofactor:protein stoichiometry) [Marohnic 2005]; Y93F (mutation preceeding the conserved motif RxYTSxxSN, FAD is bound in 1:1 cofactor:protein stoichiometry) [Marohnic 2005]; Y93H (mutation preceeding the conserved motif RxYTSxxSN, FAD is bound in 1:1 cofactor:protein stoichiometry) [Marohnic 2005]; Y93S (mutation preceeding the conserved motif RxYTSxxSN, FAD is bound in 1:1 cofactor:protein stoichiometry) [Marohnic 2005]; Y93W (mutation preceeding the conserved motif RxYTSxxSN, FAD is bound in 1:1 cofactor:protein stoichiometry) [Marohnic 2005]; a chimeric protein NADH-cytochrome b5 reductase-cytochrome b5 is constructed [Yantsevich 2008]
Subunits in Rattus norvegicus: monomer (1 * 33100, SDS-PAGE) [Yang 1994]; monomer (1 * 32000, SDS-PAGE) [Kim 1995]; monomer (1 * 30000, recombinant enzyme, SDS-PAGE) [Barber 1996]; monomer (1 * 30588, recombinant enzyme, MALDI-TOF mass spectrometry) [Barber 1996]; x * 42800, chimeric protein NADH-cytochrome b5 reductase-cytochrome b5, confirmed by SDS-PAGE [Yantsevich 2008]; x * 34000, Western blot analysis [Samhan-Arias 2009]; x * 34000, SDS-PAGE [Rahaman 2017]
Molecular weight in Rattus norvegicus: 30000 Da (erythrocytes, cytosol, gel filtration) [Borgese 1982]; 27000 Da (sedimentation equilibrium) [Takesue 1970]; 28000 Da (gel filtration) [Takesue 1970]; 33100 Da (1 * 33100, SDS-PAGE) [Yang 1994]; 32000 Da (1 * 32000, SDS-PAGE) [Kim 1995]; 30000 Da (1 * 30000, recombinant enzyme, SDS-PAGE) [Barber 1996]; 30588 Da (1 * 30588, recombinant enzyme, MALDI-TOF mass spectrometry) [Barber 1996]; 30000 Da (SDS-PAGE) [Davis 2004]; 42800 Da (x * 42800, chimeric protein NADH-cytochrome b5 reductase-cytochrome b5, confirmed by SDS-PAGE) [Yantsevich 2008]; 34000 Da (x * 34000, Western blot analysis) [Samhan-Arias 2009]
Stability in Rattus norvegicus: inactivation caused by solubilization with detergents, activity restored by phosphatidylcholine [Golf 1985]; phosphate stabilizes [Golf 1985]
Storage in Rattus norvegicus: frozen, 50 mM potassium phosphate buffer, pH 7.5, 1 mM EDTA, several weeks [Takesue 1970]

References:
[Borgese 1990] Borgese, N.; Longhi, R. Both the outer mitochondrial membrane and the microsomal forms of cytochrome b5 reductase contain covalently bound myristic acid. Quantitative analysis on the polyvinylidene difluoride-immobilized proteins (1990), Biochem. J., 266, 341-347.
[Borgese 1986] Borgese, N.; Pietrini, G. Distribution of the integral membrane protein NADH-cytochrome b5 reductase in rat liver cells, studied with a quantitative radioimmunoblotting assay (1986), Biochem. J., 239, 393-403.
[Golf 1985] Golf, S.W.; Graf, V.; Rempeters, G.; Mersdorf, S. Properties and biochemical characterization of NADH 5alpha-reductase from rat liver microsomes (1985), Biol. Chem. Hoppe-Seyler, 366, 647-653.
[Borgese 1982] Borgese, N.; Macconi, D.; Parola, L.; Pietrini, G. Rat erythrocyte NADH-cytochrome b5 reductase. Quantitation and comparison between the membrane-bound and soluble forms using an antibody against the rat liver enzyme (1982), J. Biol. Chem., 257, 13854-13861.
[Takesue 1970] Takesue, S.; Omura, T. Purification and properties of NADH-cytochrome b5 reductase solubilized by lysosomes from rat liver microsomes (1970), J. Biochem., 67, 267-276.
[Strittmatter 1963] Strittmatter, P. Microsomal cytochrome b5 and cytochrome b5 reductase (1963), The Enzymes, 2nd Ed. (Boyer, P. D. , Lardy, H. , Myrbäck, K. , eds. ), 8, 113-145.
[Oshino 1971] Oshino, N.; Sato, R. Stimulation by phenols of the reoxidation microsomal bound cytochrome b5 and its implication to fatty acid desaturation (1971), J. Biochem., 69, 169-180.
[Mota Vieira 1994] Mota Vieira, L.; Kaplan, J.C.; Kahn, A.; Leroux, A. Heterogeneity of the rat NADH-cytochrome-b5-reductase transcripts resulting from multiple alternative first exons (1994), Eur. J. Biochem., 220, 729-737.
[Yang 1994] Yang, M.X.; Cederbaum, A.I. Fractionation of liver microsomes with polyethylene glycol and purification of NADH-cytochrome b5 oxidoreductase and cytochrome b5 (1994), Arch. Biochem. Biophys., 315, 438-444.
[Saido 1994] Saido, H.; Watanabe, F.; Tamura, Y.; Miyatake, K.; Ito, A.; Yubisui, T.; Nakano, Y. Cytochrome b5-like hemoprotein/cytochrome b5 reductase complex in rat liver mitochondria has NADH-linked aquacobalamin reductase activity (1994), J. Nutr., 124, 1037-1040.
[Miura 1995] Miura, A.; Tampo, Y.; Yonaha, M. The reducing ability of iron chelates by NADH-cytochrome B5 reductase or cytochrome B5 responsible for NADH-supported lipid peroxidation (1995), Biochem. Mol. Biol. Int., 37, 141-150.
[Kim 1995] Kim, C.; Crane, F.L.; Becker, G.W.; Morre, D.J. Purification of NADH-cytochrome b5 reductase from rat liver plasma membranes (1995), Protoplasma, 184, 111-117.
[Barber 1996] Barber, M.J.; Quinn, G.B. High-level expression in Escherichia coli of the soluble, catalytic domain of rat hepatic cytochrome b5 reductase (1996), Protein Expr. Purif., 8, 41-47.
[Yang 1996] Yang, M.X.; Cederbaum, A.I. Interaction of ferric complexes with NADH-cytochrome b5 reductase and cytochrome b5: lipid peroxidation, H2O2 generation, and ferric reduction (1996), Arch. Biochem. Biophys., 331, 69-78.
[Bewley 2001] Bewley, M.C.; Marohnic, C.C.; Barber, M.J. The structure and biochemistry of NADH-dependent cytochrome b5 reductase are now consistent (2001), Biochemistry, 40, 13574-13582.
[Davis 2002] Davis, C.A.; Dhawan, I.K.; Johnson, M.K.; Barber, M.J. Heterologous expression of an endogenous rat cytochrome b5/cytochrome b5 reductase fusion protein: Identification of histidines 62 and 85 as the heme axial ligands (2002), Arch. Biochem. Biophys., 400, 63-75.
[Davis 2004] Davis, C.A.; Crowley, L.J.; Barber, M.J. Cytochrome b5 reductase: the roles of the recessive congenital methemoglobinemia mutants P144L, L148P, and R159* (2004), Arch. Biochem. Biophys., 431, 233-244.
[Marohnic 2003] Marohnic, C.C.; Bewley, M.C.; Barber, M.J. Engineering and characterization of a NADPH-utilizing cytochrome b5 reductase (2003), Biochemistry, 42, 11170-11182.
[Bewley 2003] Bewley, M.C.; Davis, C.A.; Marohnic, C.C.; Taormina, D.; Barber, M.J. The structure of the S127P mutant of cytochrome b5 reductase that causes methemoglobinemia shows the AMP moiety of the flavin occupying the substrate binding site (2003), Biochemistry, 42, 13145-13151.
[Curry 2004] Curry, B.J.; Roman, S.D.; Wallace, C.A.; Scott, R.; Miriami, E.; Aitken, R.J. Identification and characterization of a novel splice variant of mouse and rat cytochrome b5/cytochrome b5 reductase (2004), Genomics, 83, 425-438.
[Roma 2005] Roma, G.W.; Crowley, L.J.; Davis, C.A.; Barber, M.J. Mutagenesis of glycine 179 modulates both catalytic efficiency and reduced pyridine nucleotide specificity in cytochrome b5 reductase (2005), Biochemistry, 44, 13467-13476.
[Marohnic 2005] Marohnic, C.C.; Crowley, L.J.; Davis, C.A.; Smith, E.T.; Barber, M.J. Cytochrome b5 reductase: role of the si-face residues, proline 92 and tyrosine 93, in structure and catalysis (2005), Biochemistry, 44, 2449-2461.
[Tonegawa 2005] Tonegawa, Y.; Umeda, N.; Hayakawa, T.; Ishibashi, T. Evaluation of data in terms of two-dimensional random walk model: interaction between NADH-cytochrome b5 reductase and cytochrome b5 (2005), Biomed. Res., 26, 207-212.
[Colombo 2005] Colombo, S.; Longhi, R.; Alcaro, S.; Ortuso, F.; Sprocati, T.; Flora, A.; Borgese, N. N-myristoylation determines dual targeting of mammalian NADH-cytochrome b5 reductase to ER and mitochondrial outer membranes by a mechanism of kinetic partitioning (2005), J. Cell Biol., 168, 735-745.
[Percy 2008a] Percy, M.J.; Lappin, T.R. Recessive congenital methaemoglobinaemia: cytochrome b(5) reductase deficiency (2008), Br. J. Haematol., 141, 298-308.
[Asada 2008] Asada, T.; Nagase, S.; Nishimoto, K.; Koseki, S. Molecular dynamics simulation study on stabilities and reactivities of NADH cytochrome B5 reductase (2008), J. Phys. Chem. B, 112, 5718-5727.
[Yantsevich 2008] Yantsevich, A.V.; Gilep, A.A.; Usanov, S.A. Mechanism of electron transfer in fusion protein cytochrome b5-NADH-cytochrome b5 reductase (2008), Biochemistry (Moscow), 73, 1096-1107.
[Samhan-Arias 2009] Samhan-Arias, A.K.; Garcia-Bereguiain, M.A.; Martin-Romero, F.J.; Gutierrez-Merino, C. Clustering of plasma membrane-bound cytochrome b5 reductase within lipid raft microdomains of the neuronal plasma membrane (2009), Mol. Cell. Neurosci., 40, 14-26.
[Marques-da-Silva 2010] Marques-da-Silva, D.; Samhan-Arias, A.K.; Tiago, T.; Gutierrez-Merino, C. L-type calcium channels and cytochrome b5 reductase are components of protein complexes tightly associated with lipid rafts microdomains of the neuronal plasma membrane (2010), J. Proteomics, 73, 1502-1510.
[Siddique 2009] Siddique, Y.; Ara, G.; Gupta, J.; Beg, T.; Afzal, M. Estimation of cytochrome b5 reductase activity in red blood cells of Rattus norvegicus after the treatment of trichloroacetic acid (2009), Pharmacologyonline, 3, 986-990.
[Stiborova 2016] Stiborova, M.; Indra, R.; Moserova, M.; Frei, E.; Schmeiser, H.H.; Kopka, K.; Philips, D.H.; Arlt, V.M. NADH cytochrome b5 reductase and cytochrome b5 can act as sole electron donors to human cytochrome P450 1A1-mediated oxidation and DNA adduct formation by benzo[a]pyrene (2016), Chem. Res. Toxicol., 29, 1325-1334 .
[Rahaman 2017] Rahaman, M.M.; Nguyen, A.T.; Miller, M.P.; Hahn, S.A.; Sparacino-Watkins, C.; Jobbagy, S.; Carew, N.T.; Cantu-Medellin, N.; Wood, K.C.; Baty, C.J.; Schopfer, F.J.; Kelley, E.E.; Gladwin, M.T.; Martin, E.; Straub, A.C. Cytochrome b5 reductase 3 modulates soluble guanylate cyclase redox state and cGMP signaling (2017), Circ. Res., 121, 137-148 .
[Nikiforova 2014] Nikiforova, A.B.; Saris, N.E.; Kruglov, A.G. External mitochondrial NADH-dependent reductase of redox cyclers VDAC1 or Cyb5R3? (2014), Free Radic. Biol. Med., 74, 74-84 .
[Kollipara 2016] Kollipara, S.; Tatireddy, S.; Pathirathne, T.; Rathnayake, L.K.; Northrup, S.H. Contribution of electrostatics to the kinetics of electron transfer from NADH-cytochrome b5 reductase to Fe(III)-cytochrome b5 (2016), J. Phys. Chem. B, 120, 8193-8207 .
[Samhan-Arias 2018] Samhan-Arias, A.K.; Fortalezas, S.; Cordas, C.M.; Moura, I.; Moura, J.J.G.; Gutierrez-Merino, C. Cytochrome b5 reductase is the component from neuronal synaptic plasma membrane vesicles that generates superoxide anion upon stimulation by cytochrome c (2018), Redox Biol., 15, 109-114 .